MNXR182416: phytoene desaturase (ambiguous)

Reaction: 15-cis-phytoene (MNXM1370262) + plastoquinone-9 (MNXM732531) = 15,9'-di-cis-phytofluene (MNXM2594) + plastoquinol A (MNXM680680)
Not balanced or not checked.
EC numbers: 1.3.5.5 (15-cis-phytoene desaturase)

The same reaction in each source database:
- ModelSEED rxn37621 (phytoene desaturase (ambiguous); 15-cis-phytoene desaturase; 15-cis-phytoene:plastoquinone oxidoreductase; PDS; RXN-12243.c.plantexp.CPDQT-459_PLASTOQUINONE-9; plant-type phytoene desaturase): 2 H+ + 15-cis-Phytoene + Plastoquinone A = 15,9'-dicis-Phytofluene + plastoquinol A
